Causal activity model. Organism: Danio rerio.

1. activity of mecom [PMID 35132438]
   is causally upstream of or within chondrocyte differentiation [PMID 35132438]
2. activity of mecom [PMID 35132438]
   is causally upstream of or within Wnt signalosome assembly [PMID 35132438]
3. activity of prdm16 [PMID 35132438]
   is causally upstream of or within Wnt signalosome assembly [PMID 35132438]
4. activity of prdm16 [PMID 35132438]
   is causally upstream of or within chondrocyte differentiation [PMID 35132438]

Gene products: mecom, prdm16

Model: Wnt-driven craniofacial chondrocyte differentiation enabled by mecom and pram 16 Drer